Reaction catalysed:
- (+)-kolavenyl diphosphate + H2O = (+)-kolavelool + diphosphate
Rhea reactions: (+)-kolavenyl diphosphate + H2O = (+)-kolavelool + diphosphate (RHEA:54672)

Swiss-Prot proteins (1 in 1 organisms):
- Herpetosiphon aurantiacus (strain ATCC 23779 / DSM 785 / 114-95): Haur_2146 (A9AWD6)

This is EC 3.1.7.12, (+)-kolavelool synthase.
Class: Hydrolases (EC 3.-.-.-) > Acting on ester bonds (EC 3.1.-.-) > Diphosphoric monoester hydrolases (EC 3.1.7.-)
Comments:
- Isolated from the bacterium Herpetosiphon aurantiacus.
